# III3Fuc-nLc4Cer
KEGG glycan G00060
Also called: III3-a-Fuc-nLc4Cer; Lacto-N-fucopentaosyl III ceramide; LNF III cer; SSEA-1; (Gal)2 (Glc)1 (GlcNAc)1 (LFuc)1 (Cer)1

## Properties
- Mass: 835.8 (Cer)
- Composition: (Gal)2 (Glc)1 (GlcNAc)1 (LFuc)1 (Cer)1

## Pathways
- Glycosphingolipid biosynthesis - lacto and neolacto series (map00601)
- Metabolic pathways (map01100)

## Networks
- Blood group carbohydrate antigen biosynthesis (nt06035)

## Classification
- Lipids > SP  Sphingolipids > SP05 Neutral glycosphingolipids > SP0505 Galbeta1-4GlcNAcbeta1-3Galbeta1-4Glc- (Neolacto series)
- Blood groups and carbohydrate antigens [br08110.html] > Lewis blood group
- Glycan epitopes [br08111.html]

## Comment
- Same as: C22478

## References
- Henry S et al. Structural and immunochemical identification of Le(a), Le(b), H type 1, and related glycolipids in small intestinal mucosa of a group O Le(a-b-) nonsecretor. Glycoconj J 14:209-23 (1997) PMID:9111138
- Holmes EH et al. Synthesis of type 1 and 2 lacto series glycolipid antigens in human colonic adenocarcinoma and derived cell lines is due to activation of a normally unexpressed beta 1----3N-acetylglucosaminyltransferase. J Biol Chem 262:15649-58 (1987) PMID:2960671
- Umeda M et al. The occurrence of anti-3-fucosyllactosamine antibodies and their cross-reactive idiotopes in preimmune and immune mouse sera. J Immunol 137:3264-9 (1986) PMID:2430018
